SPHKAP (SPHK1 interactor, AKAP domain containing)
Signalling relations curated in SPIKE. Organism: Homo sapiens.

- Interacts with: ARL6IP1 (Y2H) [PMID 16189514]; EPPK1 (IP) [PMID 17353931]; PDXDC1 (IP) [PMID 17353931]; SPHK1 (Y2H) [PMID 12080051]; DCD (IP) [PMID 17353931]; LNX1 (Y2H) [PMID 16002321]